Signaling Pathways That Control mRNA Turnover
Signaling Pathways That Control mRNA Turnover. Roopa Thapar, et al. Cell Signal. ;25(8):1699-1710. PMC3703460, F3

When eosinophils are activated by hyaluronic acid, it triggers ERK phosphorylation by the Ras/Raf/MEK pathway. Activated ERK phosphorylates the AU-rich binding protein AUF-1 at Ser83-Pro84, a binding site for the prolyl isomerase Pin1. Pin1 regulates cytokine decay by interacting with and modulating the mRNA-binding activity of AUF1.

Candidate Homo sapiens genes, from OCR of the figure and alias matching: EGF, GRB2, PIN1
Candidate Mus musculus genes, from OCR of the figure and alias matching: Egf, Grb2, ras, Pin1, Hnrnpc
